MNXR147603: 2-dehydro-3-deoxy-L-arabinonate hydro-lyase

Reaction: 2-dehydro-3-deoxy-L-arabinonate = 2,5-dioxopentanoate + H2O
Mass and charge balanced.
Compounds:
- 2-dehydro-3-deoxy-L-arabinonate (MNXM727326; chebi:35173), C5H7O5, charge -1, SMILES O=C([O-])C(=O)C[C@@H](O)CO
- 2,5-dioxopentanoate (MNXM770; chebi:58136), C5H5O4, charge -1, SMILES O=CCCC(=O)C(=O)[O-]
- H2O (WATER; mnx:WATER), H2O, charge 0, SMILES [H]O[H]
EC numbers: 4.2.1.43 (2-dehydro-3-deoxy-L-arabinonate dehydratase)

The same reaction in each source database:
- KEGG R02278 (2-dehydro-3-deoxy-L-arabinonate hydro-lyase): 2-Dehydro-3-deoxy-L-arabinonate <=> 2,5-Dioxopentanoate + H2O
- MetaCyc 4.2.1.43-RXN: 2-dehydro-3-deoxy-L-pentonate => H2O + 2,5-dioxopentanoate
- Rhea 17201: 2-dehydro-3-deoxy-L-arabinonate = 2,5-dioxopentanoate + H2O
- ModelSEED rxn18934 (2-dehydro-3-deoxy-L-arabinonate dehydratase; 2-dehydro-3-deoxy-L-arabinonate hydro-lyase; 2-dehydro-3-deoxy-L-arabinonate hydro-lyase (2,5-dioxopentanoate-forming); 2-keto-3-deoxy-L-arabinonate dehydratase; 4.2.1.43-RXN.c): 2-dehydro-3-deoxy-L-arabinonate = H2O + 2,5-Dioxopentanoate
